Proposed mechanism for the synthesis of dihydroindoles from triazole 1a and rationalization of dihydroindole regioselectivity from sigmatropic rearrangements
Synthesis of [3a,7a]-Dihydroindoles by a Tandem Arene Cyclopropanation/3,5-Sigmatropic Rearrangement Reaction. Sidney M. Wilkerson-Hill, et al. J Org Chem. ;83(15):7939-7949. PMC7232103, Scheme 1

Proposed mechanism for the synthesis of dihydroindoles from triazole 1a and rationalization of dihydroindole regioselectivity from sigmatropic rearrangements. Energetically preferred pathway shown in blue. Transition state energies are calculated relative to endo-C and are given in parenthesis as ΔG/ΔH at 343 K. See the for details. RXN = reaction, RAR = rearrangement, Rot = rotation, TS = transition state.

Possible Homo sapiens genes, matched automatically to the figure's text: CHM, EXOC5, EXOC6, EXOC4, EXOC3, EXOC7, EXOC1, EXOC2, EXOC8, CFLAR, MSN
